MNXR198775: FMNH2-dependent monooxygenase

Reaction: FMNH2 + 2-hydroxyethane-1-sulfonate + H(+) + O2 = FMN + sulfite + glycolaldehyde + H2O
Mass and charge balanced.
EC numbers: 1.14.14.5 (alkanesulfonate monooxygenase)

The same reaction in each source database:
- BiGG FDMO (FMNH2-dependent monooxygenase): FMN C17H19N4O9P + Glycolaldehyde + H+ + H2O H2O + Sulfite = Reduced FMN + Isethionic acid + O2 O2
- ModelSEED rxn08467 (RXN-13418.c; FMN-dependent monooxygenase (isethionate); FMNH2-dependent monooxygenase): O2 + FMNH2 + Isethionate = H2O + FMN + Sulfite + Glycolaldehyde
- VMH FDMO: O2 + Reduced FMN + Isethionic acid => h + Water + glycolaldehyde + FMN + Sulfite
